Organism: Brucella melitensis biotype 2 (strain ATCC 23457)

Sub-pathway: CoA from (R)-pantothenate
Step 1 of 5: Pantothenate kinase, gene coaA (BMEA_A2149), UniProt C0RFX5, EC 2.7.1.33
  (R)-pantothenate + ATP = (R)-4'-phosphopantothenate + ADP + H(+) [RHEA:16373]
  Location: Cytoplasm
  Evidence for the pathway: by sequence model
Step 4 of 5: Phosphopantetheine adenylyltransferase, gene coaD (BMEA_A1140), UniProt C0RJ68, EC 2.7.7.3
  (R)-4'-phosphopantetheine + ATP + H(+) = 3'-dephospho-CoA + diphosphate [RHEA:19801]
  Cofactors: Mg(2+)
  Location: Cytoplasm
  Function: Reversibly transfers an adenylyl group from ATP to 4'-phosphopantetheine, yielding dephospho-CoA (dPCoA) and pyrophosphate.
  Evidence for the pathway: by sequence model

Pathway: coenzyme A biosynthesis (cofactor biosynthesis) in Brucella melitensis biotype 2 (strain ATCC 23457).
